[amino-group carrier protein]-C-terminal-N-(1-carboxy-5-phosphooxy-5-oxopentan-1-yl)-L-glutamine (cpd43286) in ModelSEED biochemistry

Formed in:
- ATP + [amino-group carrier protein]-C-terminal-N-(1,4-dicarboxybutan-1-yl)-L-glutamine <=> ADP + [amino-group carrier protein]-C-terminal-N-(1-carboxy-5-phosphooxy-5-oxopentan-1-yl)-L-glutamine (rxn51463)
- NADP + Phosphate + [amino-group carrier protein]-C-terminal-N-(1-carboxy-5-oxopentan-1-yl)-L-glutamine <=> NADPH + H+ + [amino-group carrier protein]-C-terminal-N-(1-carboxy-5-phosphooxy-5-oxopentan-1-yl)-L-glutamine (rxn51464)